Protoheme biosynthesis in Halalkalibacterium halodurans (strain ATCC BAA-125 / DSM 18197 / FERM 7344 / JCM 9153 / C-125) (Bacillus halodurans)

Class: Porphyrin-containing compound metabolism

Member: Coproheme decarboxylase, gene chdC (BH3825), UniProt Q9K6A4, EC 1.3.98.5
  Fe-coproporphyrin III + 2 H2O2 + 2 H(+) => heme b + 2 CO2 + 4 H2O [RHEA:56516]
  Fe-coproporphyrin III + H2O2 + H(+) => harderoheme III + CO2 + 2 H2O [RHEA:57940]
  harderoheme III + H2O2 + H(+) => heme b + CO2 + 2 H2O [RHEA:57944]
  Cofactors: Fe-coproporphyrin III
  Evidence for the pathway: by sequence model
Member: Coproporphyrin III ferrochelatase, gene cpfC (BH1203), UniProt Q9KDK9, EC 4.99.1.9
  coproporphyrin III + Fe(2+) => Fe-coproporphyrin III + 2 H(+) [RHEA:49572]
  Location: Cytoplasm
  Evidence for the pathway: by sequence model
